ZBTB2 (zinc finger and BTB domain containing 2)
Signalling relations curated in SPIKE. Organism: Homo sapiens.

Upstream: ATR regulates (effect not stated) ZBTB2 by phosphorylation. QIN [Mu 2007, PMID 17478428]
Upstream: ATM regulates (effect not stated) ZBTB2 by phosphorylation [Matsuoka 2007, PMID 17525332]